Text mining of the figure suggests these Homo sapiens genes: TRIM31, NLRP3, IL1B, CXCL10, NQO1, GCLM, GCLC, SMAD2, SMAD3, COL1A1

Caption: Proposed mechanisms indicate the effects of mulberrin on liver fibrosis. In brief, under fibrotic stimuli, TRIM31-mediated activation of Nrf2 signaling pathway was restrained, resulting in inflammatory response and oxidative stress in hepatocytes, which contributed to the HSC activation and hepatic fibrosis. Notably, mulberrin treatment could improve TRIM31/Nrf2 signaling to ameliorate hepatic inflammation and ROS production, consequently attenuating liver fibrosis.
Paper: Mulberrin confers protection against hepatic fibrosis by Trim31/Nrf2 signaling. Chenxu Ge, et al. Redox Biol. 2022 May;51:102274. PMC8891817, F18
Pathway figure: Mulberrin confers protection against hepatic fibrosis by Trim31/Nrf2 signaling
